tiafenacil
Danio rerio, Comparative Toxicogenomics Database, MeSH C000710261

Effects on cell and tissue processes:
- tiafenacil affects embryo development, in Embryo, Nonmammalian (PMID 36828158)
- tiafenacil affects embryo development, in Embryo, Nonmammalian, Pericardium (PMID 36828158)
- tiafenacil affects embryo development, in Embryo, Nonmammalian, Yolk Sac (PMID 36828158)
- tiafenacil results in decreased heart contraction, in Embryo, Nonmammalian (PMID 36828158)
- tiafenacil results in decreased larval locomotory behavior, in Embryo, Nonmammalian (PMID 36828158)
- tiafenacil affects reactive oxygen species metabolic process, in Embryo, Nonmammalian (PMID 36828158)
- [tiafenacil affects reactive oxygen species metabolic process] which results in increased abundance of Reactive Oxygen Species, in Embryo, Nonmammalian (PMID 36828158)
